Relations of Homo sapiens (7Z,10Z,13Z,16Z,19Z)-docosapentaenoic acid in Recon X, through Pathway Commons
These relations were computed from reaction records, so a cited paper may support only one of the underlying steps.

(7Z,10Z,13Z,16Z,19Z)-docosapentaenoic acid is produced from (7Z,10Z,13Z,16Z,19Z)-docosapentaenoyl-CoA [PMID 15292367]; adenosine 5'-monophosphate [PMID 15292367].
(7Z,10Z,13Z,16Z,19Z)-docosapentaenoic acid is used to produce (7Z,10Z,13Z,16Z,19Z)-docosapentaenoyl-CoA [PMID 15292367]; adenosine 5'-monophosphate [PMID 15292367].
(7Z,10Z,13Z,16Z,19Z)-docosapentaenoic acid reacts with coenzyme A(4-) [PMID 15292367].